CDRT15 (Homo sapiens): relations recorded in Comparative Toxicogenomics Database
Gene-to-gene relations here were derived automatically, often by joining two papers through a shared chemical. They need not mean that one gene acts on the other.

CDRT15 is affected by Arsenic [PMID 25304211]; CGP 52608 [PMID 28238834]; aflatoxin B1 [PMID 27153756]; valproic acid [PMID 29154799].
CDRT15 is in a complex with RORA.